Compound: 12-O-Palmitoyl-16-hydroxyphorbol 13-acetate
KEGG compound C09153
Also called: Croton factor F1

Properties
- Formula: C38H60O9
- Exact mass: 660.4237
- Mol weight: 660.88

Classification
- Phytochemical compounds > Terpenoids > Diterpenoids (C20) > Tiglianes

Cross-references
- CAS: 53202-98-5
- PubChem: 11345
- KNApSAcK: C00003464
- NIKKAJI: J2.768.803I
